A lipid-related gene of Arabidopsis thaliana (LIPID MAPS Proteome Database).

EC Number: 5.3.1.13
Catalytic Activity: D-arabinose 5-phosphate = D-ribulose 5- phosphate.
Function: Catalyzes the reversible aldol-ketol isomerization between D-ribulose 5-phosphate (Ru5P) and D-arabinose 5-phosphate (A5P). {ECO:0000250}.
Similarity: Belongs to the SIS family. GutQ/KpsF subfamily. {ECO:0000305}.
Similarity: Contains 1 SIS domain. {ECO:0000255 PROSITE- ProRule:PRU00797}.
Similarity: Contains 2 CBS domains. {ECO:0000255 PROSITE- ProRule:PRU00703}.
BioCyc pathways: biosynthesis I; superpathway of (KDO)2-lipid A biosynthesis
GO function: arabinose-5-phosphate isomerase activity (IEA); ATP binding (IEA); carbohydrate binding (IEA)
GO process: lipopolysaccharide biosynthetic process (IEA)
Domains: CBS domain; Phosphosugar isomerase, KdsD/KpsF-type; Sugar isomerase (SIS)

Name of this entry: AT3G54690, probable arabinose 5-phosphate isomerase (Arabidopsis thaliana).